Reactions of EC class 3.1.22 outside named pathways (BKMS-react)

- deoxyribonuclease II (EC 3.1.22.1): bis(p-nitrophenyl)phosphate + H2O = p-nitrophenol + p-nitrophenylphosphate
   note: natural substrates
   ids: MetaCyc RXN0-1261; SABIO-RK 6769; BRENDA BS165380
- deoxyribonuclease X (EC 3.1.22.5): supercoiled plasma DNA + H2O = linear DNA duplexes
   note: natural substrates, generic, nucleotide
   ids: MetaCyc 3.1.22.5-RXN; BRENDA BS360850
- deoxyribonuclease II (EC 3.1.22.1): double stranded DNA + H2O = 3' phosphooligo-deoxyribonucleotide + 5'-hydroxy-oligo-deoxyribonucleotide
   note: natural substrates, generic, polymer, nucleotide
   ids: MetaCyc 3.1.22.1-RXN
- Aspergillus deoxyribonuclease K1 (EC 3.1.22.2): DNA + H2O = 3' phosphooligo-deoxyribonucleotide + 2'-deoxyribonucleoside 3'-monophosphate
   note: natural substrates, generic, polymer, nucleotide
   ids: MetaCyc 3.1.22.2-RXN
- deoxyribonuclease II (EC 3.1.22.1): DNA + H2O = 3'-phosphooligonucleotides + 5'-hydroxyoligonucleotides
   note: natural substrates, generic, nucleotide
   ids: BRENDA BS93083
- deoxyribonuclease II (EC 3.1.22.1): DNA + H2O = 3'-phosphooligonucleotide
   note: natural substrates, generic, nucleotide
   ids: BRENDA BS364454